EC 2.7.8.45: teichoic acid glycerol-phosphate transferase

Reaction catalysed:
- 4-O-[(2R)-glycerylphospho]-N-acetyl-beta-D-mannosaminyl-(1->4)-N-acetyl-alpha-D-glucosaminyl di-trans,octa-cis-undecaprenyl diphosphate + CDP-glycerol = 4-O-[di(2R)-glycerylphospho]-N-acetyl-beta-D-mannosaminyl-(1->4)-N-acetyl-alpha-D-glucosaminyl di-trans,octa-cis-undecaprenyl diphosphate + CMP + H(+)
Other names: teichoic acid glycerol-phosphate primase
Comments:
- Involved in the biosynthesis of teichoic acid linkage units in the cell walls of some bacteria such as Staphylococcus aureus.
- This enzyme adds a second glycerol unit to the disaccharide linker of the teichoic acid. cf. EC 2.7.8.12.
Class: Transferases (EC 2.-.-.-) > Transferring phosphorus-containing groups (EC 2.7.-.-) > Transferases for other substituted phosphate groups (EC 2.7.8.-)
Rhea reactions: 4-O-[(2R)-glycerylphospho]-N-acetyl-beta-D-mannosaminyl-(1->4)-N-acetyl-alpha-D-glucosaminyl di-trans,octa-cis-undecaprenyl diphosphate + CDP-glycerol = 4-O-[di(2R)-glycerylphospho]-N-acetyl-beta-D-mannosaminyl-(1->4)-N-acetyl-alpha-D-glucosaminyl di-trans,octa-cis-undecaprenyl diphosphate + CMP + H(+) (RHEA:50880)
Pathways recorded on its proteins:
- Cell wall biogenesis; poly(ribitol phosphate) teichoic acid biosynthesis (1)

Swiss-Prot proteins (1 in 1 organisms):
- Staphylococcus aureus (strain NCTC 8325 / PS 47): tarF (Q2G1C1)
